AMP biosynthesis via salvage pathway in Rhodospirillum centenum (strain ATCC 51521 / SW)

Class: Purine metabolism

Sub-pathway: AMP from ADP
Step 1 of 1: Adenylate kinase, gene adk (RC1_0732), UniProt B6IRS7, EC 2.7.4.3
  AMP + ATP = 2 ADP [RHEA:12973]
  Location: Cytoplasm
  Function: Catalyzes the reversible transfer of the terminal phosphate group between ATP and AMP. Plays an important role in cellular energy homeostasis and in adenine nucleotide metabolism.
  Evidence for the pathway: by sequence model

Sub-pathway: AMP from adenine
Step 1 of 1: Adenine phosphoribosyltransferase, gene apt (RC1_1445), UniProt B6IT90, EC 2.4.2.7
  AMP + diphosphate = 5-phospho-alpha-D-ribose 1-diphosphate + adenine [RHEA:16609]
  Location: Cytoplasm
  Evidence for the pathway: by sequence model
